# Perphenazine (JP18/USP/INN)
KEGG drug D00503
Also called: Trilafon (TN)

[Properties]
Formula: C21H26ClN3OS
Exact mass: 403.1485
Mol weight: 403.97

[Efficacy]
Antipsychotic, Dopamine D2 receptor antagonist

[Diseases]
Schizophrenia

[Targets]
DRD2

[Pathways of the targets]
Neuroactive ligand-receptor interaction (hsa04080)
Dopaminergic synapse (hsa04728)

[Metabolism]
Enzyme: CYP2D6

[Class]
Neuropsychiatric agent
DG01478  Dopamine antagonist
DG01474  Dopamine D2-receptor antagonist
DG03200  Antipsychotic agent
DG01905  Phenothiazine antipsychotics
Metabolizing enzyme substrate
DG01644  CYP2D6 substrate

[Products]
PERPHENAZINE (Actavis Pharma), PERPHENAZINE (American Health Packaging), PERPHENAZINE (Bryant Ranch Prepack), PERPHENAZINE (Bryant Ranch Prepack), PERPHENAZINE (Bryant Ranch Prepack), PERPHENAZINE (Bryant Ranch Prepack), PERPHENAZINE (Bryant Ranch Prepack), PERPHENAZINE (Bryant Ranch Prepack), PERPHENAZINE (Bryant Ranch Prepack), PERPHENAZINE (Cadila Healthcare Limited), PERPHENAZINE (DOH CENTRAL PHARMACY), PERPHENAZINE (Major Pharmaceuticals), PERPHENAZINE (Mylan Pharmaceuticals), PERPHENAZINE (Par Pharmaceutical), PERPHENAZINE (REMEDYREPACK), PERPHENAZINE (REMEDYREPACK), PERPHENAZINE (REMEDYREPACK), PERPHENAZINE (REMEDYREPACK), PERPHENAZINE (REMEDYREPACK), PERPHENAZINE (REMEDYREPACK), PERPHENAZINE (REMEDYREPACK), PERPHENAZINE (REMEDYREPACK), PERPHENAZINE (REMEDYREPACK), PERPHENAZINE (REMEDYREPACK), PERPHENAZINE (REMEDYREPACK), PERPHENAZINE (REMEDYREPACK), PERPHENAZINE (REMEDYREPACK), PERPHENAZINE (REMEDYREPACK), PERPHENAZINE (REMEDYREPACK), PERPHENAZINE (REMEDYREPACK), PERPHENAZINE (Rising Pharmaceuticals), PERPHENAZINE (Sandoz), PERPHENAZINE (Sandoz), PERPHENAZINE (Wilshire Pharmaceuticals), PERPHENAZINE (Zydus Pharmaceuticals (USA))

[Classification]
Anatomical Therapeutic Chemical (ATC) classification > N NERVOUS SYSTEM > N05 PSYCHOLEPTICS > N05A ANTIPSYCHOTICS > N05AB Phenothiazines with piperazine structure > N05AB03 Perphenazine
USP drug classification > Antiemetics > Antiemetics, Other > Perphenazine
USP drug classification > Antipsychotics > 1st Generation/Typical > Perphenazine
Therapeutic category of drugs in Japan > 1  Agents affecting nervous system and sensory organs > 11  Agents affecting central nervous system > 117  Psychotropics > 1172  Phenothiazines
Drug groups > Neuropsychiatric agent > DG01478  Dopamine antagonist > DG01474  Dopamine D2-receptor antagonist > DG00875  Perphenazine
Drug groups > Neuropsychiatric agent > DG03200  Antipsychotic agent > DG01905  Phenothiazine antipsychotics > DG00875  Perphenazine
Drug groups > Metabolizing enzyme substrate > DG01644  CYP2D6 substrate > DG00875  Perphenazine
Target-based classification of drugs > G Protein-coupled receptors > Rhodopsin family > Dopamine > DRD2
Drugs listed in the Japanese Pharmacopoeia > Chemicals
Drug metabolizing enzymes and transporters [br08309.html] > Drug metabolizing enzymes
Pharmacogenomic biomarkers [br08341.html] > Polymorphisms and mutations affecting drug response

[Comment]
Phenothiazine derivative
Same as: C07427
Therapeutic category: 1172
ATC code: N05AB03
Chemical structure group: DG00875
Product (DG00875): D00503<JP/US> D02037<JP> D04038<JP> D04965<JP>
Product (mixture): D10294<US>

[Cross-references]
CAS: 58-39-9
PubChem: 7847569
ChEBI: 8028
LigandBox: D00503
NIKKAJI: J1.387K
